EC 1.3.1.22: 3-oxo-5alpha-steroid 4-dehydrogenase (NADP+) (BRENDA) (part 1 of 8)
Reaction: a 3-oxo-5alpha-steroid + NADP+ = a 3-oxo-DELTA4-steroid + NADPH + H+
Class: Oxidoreductases > Acting on the CH-CH group of donors > With NAD+ or NADP+ as acceptor
Synonyms: 3-oxosteroid 5alpha-reductase, 3-oxosteroid DELTA4-dehydrogenase, 4-ene-3-oxosteroid 5alpha-reductase, 4-ene-5alpha-reductase, 5 alpha-R2, 5 alpha-reductase type 2, 5-alpha reductase I, 5-alpha reductase II, 5-alpha-reductase type 1, 5-alpha-reductase type 2, 5a-reductase type 1, 5a-reductase type 2, 5A2, 5alpha-R1, 5alpha-R2, 5alpha-reductase 1, 5alpha-reductase II, 5alpha-reductase type 1, 5alpha-reductase type 2, 5alpha-reductase type II, 5alpha-SR2, 5alphaR, 5alphaR type 2, 5alphaR1, 5alphaR2, AtDET2, brainneurosteroidogenic 5x02-reductase 1, cholest-4-en-3-one 5alpha-reductase, cortisone alpha-reductase, cortisone DELTA 4-5alphareductase, DCC71_03205, DELTA4-3-ketosteroid 5alpha-oxidoreductase, DELTA4-3-ketosteroid reductase (5alpha), DELTA4-3-oxosteroid-5 alpha-reductase, DELTA4-5alpha-reductase, DELTA4-steroid 5alpha-reductase (progesterone), EC 1.3.1.30, EC 1.3.1.4, LeDET2, microsomal steroid reductase (5alpha), More, NADPH:DELTA4-3-oxosteroid-5alpha-oxidoreductase, neurosteroidogenic 5alpha-reductase 1, progesterone 5alpha-reductase, reduced nicotinamide adenine dinucleotide phosphate:DELTA4-3-ketosteroid 5alpha-oxidoreductase, reductase, cholestenone 5alpha-, reductase, cortisone DELTA: 4-5alpha-, reductase, progesterone 5alpha-, S5alphaR, SRD5A1, SRD5A2, SRDA1, SRDA2, SRDA3, steroid 5-alpha reductase, steroid 5-alpha-reductase, steroid 5alpha reductase type 2, steroid 5alpha-hydrogenase, steroid 5alpha-reductase, steroid 5alpha-reductase type II, testosterone 5alpha-reductase, testosterone delta4-5alpha-reductase, testosterone delta4-hydrogenase, type 1 5alpha-reductase, type 1 5alphaR, type 1 SR, type 1 steroid 5alpha reductase, type 1 steroid 5alpha-reductase, type 2 5alpha-reductase, type 2 5alphaR, type 2 SR, type 2 steroid 5alpha reductase, type 2 steroid 5alpha-reductase, type II 5alpha-reductase, type-1 5alpha-reductase, type-2 5alpha-reductase
KEGG pathways: Biosynthesis of secondary metabolites; Brassinosteroid biosynthesis; Steroid hormone biosynthesis
MetaCyc pathways: 11-oxyandrogens biosynthesis; allopregnanolone biosynthesis; androgen biosynthesis; backdoor pathway of androgen biosynthesis; brassinolide biosynthesis I; brassinolide biosynthesis II; digitoxigenin biosynthesis
BRENDA pathways: androgen and estrogen metabolism

Protein:
- Digitalis purpurea, Digitalis lanata, Rattus norvegicus, Mus musculus, Homo sapiens, Sus scrofa, Chinchilla chinchilla, Gallus gallus, Oryctolagus cuniculus, Macaca fascicularis, Arabidopsis thaliana, Mesocricetus auratus, Rhinella arenarum, Homo sapiens CRL-1740 [Seitz 1994, Stuhlemmer 1996, Lindemann 1997, Wilton 1976, Bertics 1985, Bertics 1984b, Roselli.C.E.; Snipes 1984, Holt 1990a, Holt 1990b, Metcalf 1989, McGuire 1960, Golf 1974, Robaire 1977, Enderle-Schmitt 1989, Moore 1975, Watkins 1986a, Watkins 1985, Frederiksen 1971, Watkins 1986b, Graef 1981, Lotz 1980, Sholiton 1980, Thouvenot 1980, Kondo 1986, Blohm 1980]
- further papers [Koninckx 1979, Voigt 1973, Moore 1976, Wallace 1975, Moore 1974, Scheer 1983, Cowan 1979, Shefer 1965, Bhattacharyya 1995, Tian 1995, Wigley 1994, Quemener 1994, Delos 1994, Levy 1995, Span 1995, Beckmann 1993, Cooke 1997, Kaefer 1996, Baxter 2001, Matsuda 2002, Assinder 2004, Picard 2002b, Ranjan 2002, Mahendroo 2004, Shirakawa 2004]
- further papers [Woelfling 2004, Makridakis 2005, Guzman 2005, Rosati 2005, Sanchez 2005, Thomas 2005, Borst 2007, Rittmaster 2008, Liu 2008, Hirata 2007, McCarthy 2007, Hosoda 2007, Carneiro 2008, Appell 2007, Onen 2007, Cussenot 2007, Baldinotti 2008, Amory 2007, Bratoeff 2007, Serfling 2007, Tindall 2008, Amory 2008, Assinder 2008, Thevis 2007, Lin 2010]
- further papers [Tesone 2012, Sanchez 2012, Bae 2012, Murata 2012a, Lee 2012, Sharif 2013, Murata 2012b, Arellano 2011, Srivilai 2017a, Srivilai 2017b, Karnsomwan 2017]
- 2 isozymes 5alpha-R1 and 5alpha-R2; Homo sapiens, Rattus norvegicus [Lee 2004]
- Sf 9 cell-line; Spodoptera frugiperda [Delos 1994]
- South African clawed frog; Xenopus laevis [Jurman 1982]
- female rat; Rattus norvegicus [Li 1997, Krause 1980, Karavolas 1993, Bertics 1984a, Campbell 1989, Cheng 1975a, Ichihara 1987, Cheng 1975b]
- floxglove; Digitalis lanata [Wendroth 1990]
- golden Hamster; Mesocricetus auratus [Graef 1981]
- golden hamster, male; Mesocricetus auratus [Cabeza 2004]
- growth on fermented pistachos, lemons and corn tortillas; Penicillium crustosum [Flores 2003]
- isoform I and II; Homo sapiens, Rattus norvegicus [Picard 2002a]
- isoforms I and II; Rattus norvegicus [Killian 2003]
- male and female, 2 isozymes 5alphaR-1 and 5alphaR-2; Homo sapiens [Occhiato 2004]
- male withdrawal seizure-prone, WSP, and -resistant, WSR, mice; Mus musculus [Tanchuck 2009]
- patients with homocystic ovary syndrome, isoforms SRD5A1 and SRD5A2; Homo sapiens [Goodarzi 2006]
- patients, median age 70, range 55-86 years; Homo sapiens [Oliveira 2008]
- recombinant isoforms 1 and 2, expressed in baculoviral system; Homo sapiens [Raynaud 2002]
- treatment with testosterone and estradiol; Rattus norvegicus [Pratis 2003]
- type 1 enzyme; Rattus norvegicus [Szécsi 2010]
- A0A3A0FWV3; Proteobacteria bacterium [Han 2021]
- DET2 (Q5K2N1); Solanum lycopersicum [Rosati 2005]
- SRD5A1 (P18405), SRD5A2 (P31213); Homo sapiens [Signorelli 2008]
- SRD5A1 (P18405), SRD5A2 (P31213) (SRD5A1 (P18405): isoform SRD5A1; SRD5A2 (P31213): isoform SRD5A2); Homo sapiens [Peng 2020, Gent 2019]
- SRD5A1 (P18405), SRD5A2 (P31213) (SRD5A1 (P18405): isoform steroid 5-alpha-reductase 1; SRD5A2 (P31213): isoform steroid 5-alpha-reductase 2); Homo sapiens [Aggarwal 2012]
- Srd5a1 (P24008); Rattus norvegicus [Wu 2017, Guo 2017]
- Srd5a1 (P24008), Srd5a2 (P31214) (Srd5a1 (P24008): isoform 5alpha reductase type 1; Srd5a2 (P31214): isoform 5alpha reductase type 2); Rattus norvegicus [Sanchez 2013]
- Srd5a1 (P24008), Srd5a2 (P31214) (Srd5a1 (P24008): isozyme 5alpha-R1; Srd5a2 (P31214): isozyme 5alpha-R2); Rattus norvegicus [Sanchez 2008a, Sanchez 2008b]
- SRD5A2 (P31213); Homo sapiens [Xiao 2020]
- SRD5A2 (P31213) (gene SRD5A2); Homo sapiens [Wang 2010]
- SRD5A2 (P31213) (gene SRD5A2; gene SRD5A2); Homo sapiens [Walter 2010]
- SRD5A2 (P31213) (isoform 5alpha-SR2); Homo sapiens [Gillespie 2013]
- SRD5A2 (P31213), SRD5A3 (Q9H8P0) (SRD5A2 (P31213): isoform SRDA2; SRD5A3 (Q9H8P0): isoform SRDA3); Homo sapiens [Li 2011]
- UMAG_04015 (Q8NJV1) (expressed in Arabidopsis thaliana); Ustilago maydis [Basse 2002]

References:
[Li 1997] Li, X.; Bertics, P.J.; Karavolas, H.J. Regional distribution of cytosolic and particulate 5alpha-dihydroprogesterone 3alpha-hydroxysteroid oxidoreductases in female rat brain (1997), J. Steroid Biochem. Mol. Biol., 60, 311-318.
[Krause 1980] Krause, J.E.; Karavolas, H.J. Subcellular location of hypothalamic progesterone metabolizing enzymes and evidence for distinct NADH- and NADPH-linked 3alpha-hydroxysteroid oxidoreductase activities (1980), J. Steroid Biochem., 13, 271-280.
[Karavolas 1993] Karavolas, H.J.; Hodges, D.R. Changes in pituitary, hypothalamic and brain progestin-metabolizing enzyme activities during lactation (1993), J. Steroid Biochem. Mol. Biol., 44, 299-303.
[Seitz 1994] Seitz, H.U.; Gaertner, D.E. Enzymes in cardenolide-accumulating shoot cultures of Digitalis purpurea (1994), Plant Cell Tissue Organ Cult., 38, 337-344.
[Bertics 1984a] Bertics, P.J.; Edman, C.F.; Karavolas, H.J. Potent inhibition of the hypothalamic progesterone 5alpha-reductase by a 5alpha-dihydroprogesterone analog (1984), J. Biol. Chem., 259, 107-111.
[Stuhlemmer 1996] Stuhlemmer, U.; Kreis, W. Cardenolide formation and activity of pregnane-modifying enzymes in cell suspension cultures, shoot cultures and leaves of Digitalis lanata (1996), Plant Physiol. Biochem., 34, 85-91.
[Lindemann 1997] Lindemann, P.; Luckner, M. Biosynthesis of pregnane derivatives in somatic embryos of Digitalis lanata (1997), Phytochemistry, 46, 507-513.
[Wilton 1976] Wilton, D.C. Is a Schiff base involved in the mechanism of the DELTA4-3-oxo steroid 5alpha- or 5beta-reductases from mammalian liver? (1976), Biochem. J., 155, 487-491.
[Wendroth 1990] Wendroth, S.; Seitz, H.U. Characterization and localization of progesterone 5alpha-reductase from cell cultures of foxglove (Digitalis lanata EHRH) (1990), Biochem. J., 266, 41-46.
[Bertics 1985] Bertics, P.J.; Karavolas, H.J. Pituitary progesterone 5alpha-reductase: solubilization and partial characterization (1985), J. Steroid Biochem., 22, 795-802.
[Bertics 1984b] Bertics, P.J.; Karavolas, H.J. Partial characterization of the microsomal and solubilized hypothalamic progesterone 5alpha-reductase (1984), J. Steroid Biochem., 21, 305-314.
[Roselli.C.E.; Snipes 1984] Roselli.C.E.; Snipes, C.A. Progesterone 5alpha-reductase in mouse brain (1984), Brain Res., 305, 197-202.
[Holt 1990a] Holt, D.A.; Levy, M.A.; Oh, H.J.; Erb, J.M.; Heaslip, J.I.; Brandt, M.; Lan-Hargest, H.Y.; Metcalf, B.W. Inhibition of steroid 5alpha-reductase by unsaturated 3-carboxysteroids (1990), J. Med. Chem., 33, 943-950.
[Holt 1990b] Holt, D.A.; Levy, M.A.; Ladd, D.L.; Oh, H.J.; Erb, J.M.; Heaslip, J.I.; Brandt, M.; Metcalf, B.M. Steroidal A ring aryl carboxylic acids: a new class of steroid 5alpha-reductase inhibitors (1990), J. Med. Chem., 33, 937-942.
[Metcalf 1989] Metcalf, B.W.; Holt, D.A.; Levy, M.A.; Erb, J.M.; Heaslip, J.I.; Brandt, M.; Oh, H.J. Potent inhibition of human steroid 5alpha-reductase (EC 1.3.1.30) by 3-androstene-3-carboxylic acids (1989), Bioorg. Chem., 17, 372-376.
[Campbell 1989] Campbell, J.S.; Karavolas, H.J. The kinetic mechanism of the hypothalamic progesterone 5alpha-reductase (1989), J. Steroid Biochem., 32, 283-289.
[Cheng 1975a] Cheng, Y.J.; Karavolas, H.J. Properties and subcellular distribution of DELTA4-steroid (progesterone) 5alpha-reductase in rat anterior pituitary (1975), Steroids, 26, 57-71.
[Ichihara 1987] Ichihara, K.; Tanaka, C. Specific stimulation of steroid 5alpha-reductase solubilized from rat liver microsomes by endogenous phosphatidylserine (1987), Biochem. Biophys. Res. Commun., 149, 482-487.
[Cheng 1975b] Cheng, Y.J.; Karavolas, H.J. Subcellular distribution and properties of progesterone (delta4-steroid) 5alpha-reductase in rat medial basal hypothalamus (1975), J. Biol. Chem., 250, 7997-8003.
[McGuire 1960] McGuire, J.S.; Hollis, V.W.; Tomkins, G.M. Some characteristics of the microsomal steroid reductase (5alpha) of rat liver (1960), J. Biol. Chem., 235, 3112-3117.
[Golf 1974] Golf, S.W.; Graef, V.; Staudinger, H. Studies on the mechanism of the DELTA-4-3-oxosteroid-5alpha-reduction in rat liver microsomes (1974), Hoppe-Seyler's Z. Physiol. Chem., 355, 1499-1507.
[Robaire 1977] Robaire, B.; Ewing, L.L.; Zirkin, B.R.; Irby, D.C. Steroid DELTA4-5alpha-reductase and 3alpha-hydroxysteroid dehydrogenase in the rat epididymis (1977), Endocrinology, 101, 1379-1390.
[Enderle-Schmitt 1989] Enderle-Schmitt, U.; Neuhaus, C.; Aumuller, G. Solubilization of nuclear steroid 5alpha-reductase from rat ventral prostate (1989), Biochim. Biophys. Acta, 987, 21-28.
[Moore 1975] Moore, R.J.; Wilson, J.D. Reduced nicotinamide adenine dinucleotide phosphate delta4-3-ketosteroid 5alpha-oxidoreductase (rat ventral prostate) (1975), Methods Enzymol., 36A, 466-474.
[Watkins 1986a] Watkins, W.J.; Goldring, C.E.P.; Gower, D.B. Properties of 4-ene-5alpha-reductase in porcine testicular microsomes (1986), Biochem. Soc. Trans., 14, 339-340.
[Watkins 1985] Watkins, W.J.; Gower, D.B. DELTA4-Steroid 5alpha-reductase activity in porcine testicular microsomes (1985), Biochem. Soc. Trans., 13, 187-188.
[Frederiksen 1971] Frederiksen, D.W.; Wilson, J.D. Partial characterization of the nuclear reduced nicotinamide adenine dinucleotide phosphate: DELTA 4-3-ketosteroid 5alpha-oxidoreductase of rat prostate (1971), J. Biol. Chem., 246, 2584-2593.
[Watkins 1986b] Watkins, W.J.; Wilson, L.; Gower, D.B. Solubilization of 4-ene-5alpha-reductase from porcine testicular microsomes (1986), Biochem. Soc. Trans., 14, 979.
[Graef 1981] Graef, V.; Golf, S.W.; Tuschen, M. NADPH: 4-ene-3-oxosteroid-5alpha-reductase and NADH: 4-ene-3-oxosteroid-5alpha-reductase in liver microsomes of different species of animals (1981), J. Steroid Biochem., 14, 883-887.
[Lotz 1980] Lotz, W. Importance of 5alpha-reduction for the trophic effects of androgens on rat accessory sex organs and LH control (1980), J. Steroid Biochem., 13, 1261-1264.
[Sholiton 1980] Sholiton, L.J.; Grossman, C.J.; Taylor, B.B. Rat thymic homogenates convert testosterone to androgenic metabolites (1980), J. Steroid Biochem., 13, 1365-1367.
[Thouvenot 1980] Thouvenot, D.; Morfin, R.F. Interferences of zearalenone, zearalanol or estradiol-17beta with the steroid-metabolizing enzymes of the human prostate gland (1980), J. Steroid Biochem., 13, 1337-1345.
[Kondo 1986] Kondo, K.; Aono, T.; Furubayashi, Y.; Terada, N.; Matsumoto, K. Hormonal regulation of activities of 4-ene-5alpha-reductase and 17beta-ol-dehydrogenase in adult androgene-sterilized rat ovaries (1986), J. Steroid Biochem., 13, 703-705.
[Blohm 1980] Blohm, T.R.; Metcalf, B.W.; Laughlin, M.E.; Sjoerdsma, A.; Schatzman, G.L. Inhibition of testosterone 5alpha-reductase by a proposed enzyme-activated, active site-directed inhibitor (1980), Biochem. Biophys. Res. Commun., 95, 273-280.
[Koninckx 1979] Koninckx, P.; Verhoeven, G.; Heyns, W.; De Moore, P. Biochemical characterization of the NADPH: 4-ene-3-ketosteroid 5alpha-oxidoreductase in rat ovarian suspension cultures (1979), J. Steroid Biochem., 10, 325-333.
[Voigt 1973] Voigt, W.; Hsia, S.I. Further studies on testosterone 5 -reductase of human skin. Structural features of steroid inhibitors (1973), J. Biol. Chem., 248, 4280-4285.
[Moore 1976] Moore, R.J.; Wilson, J.D. Steroid 5alpha-reductase in cultured human fibroblasts. Biochemical and genetic evidence for two distinct enzyme activities (1976), J. Biol. Chem., 251, 5895-5900.
[Wallace 1975] Wallace, A.M.; Grant, J.K. Effect of zinc on androgen metabolism in the human hyperplastic prostate (1975), Biochem. Soc. Trans., 3, 540-542.
[Moore 1974] Moore, R.J.; Wilson, J.D. Extraction of the reduced nicotinamide adenine dinucleotide phosphate:delta 4-3-ketosteroid-5-alpha oxidoreductase of rat prostate with digitonin and potassium chloride (1974), Biochemistry, 13, 450-456.
[Scheer 1983] Scheer, H.; Robaire, B. Solubilization and partial characterization of rat epididymal delta 4-steroid 5alpha-reductase (cholestenone 5alpha-reductase) (1983), Biochem. J., 211, 65-74.
[Cowan 1979] Cowan, R.A.; Cook, B.; Cowan, S.K.; Grant, J.K.; Sirett, D.A.N.; Wallace, A.M. Testosterone 5alpha-reductase and the accumulation of dihydrotestosterone in benign prostatic hyperplasia (1979), J. Steroid Biochem., 11, 609-613.
[Shefer 1965] Shefer, S.; Hauser, S.; Mosbach, E.H. Studies on the biosynthesis of 5alpha-cholestan-3beta-ol 1.Cholestenone of rat liver (1965), J. Biol. Chem., 241, 946-952.
[Jurman 1982] Jurman, M.E.; Erulkar, S.D.; Krieger, N.R. Testosterone 5alpha-reductase in spinal cord of Xenopus laevis (1982), J. Neurochem., 38, 657-661.
[Bhattacharyya 1995] Bhattacharyya, A.K.; Chavan, A.J.; Haley, B.E.; Taylor, M.F.; Collins, D.C. Identification of the NADP(H) binding site of rat liver microsomal 5alpha-reductase (isoenzyme-1): purification of a photolabeled peptide corresponding to the adenine binding domain (1995), Biochemistry, 34, 3663-3669.
[Tian 1995] Tian, G.; Mook, R.; Moss, M.L.; Frye, S.V. Mechanism of time-dependent inhibition of 5alpha-reductases by delta 1-4-azasteroids: Toward perfection of rates of time-dependent inhibition by using ligand-binding energies (1995), Biochemistry, 34, 13453-13459.
[Wigley 1994] Wigley, W.C.; Prihoda, J.S.; Mowszowicz, I.; Mendonca, B.B.; New, M.I.; Wilson, J.D.; Russel, D.W. Natural mutagenesis study of the human steroid 5alpha-reductase 2 isozyme (1994), Biochemistry, 33, 1265-1270.
[Quemener 1994] Quemener, E.; Amet, Y.; Fournier, G.; Di Stefano, S.; Abalain, J.H.; Floch, H.H. Glyosylated nature of testosterone 5alpha-reductase 2 purified from human prostate (1994), Biochem. Biophys. Res. Commun., 205, 296-274.
[Delos 1994] Delos, S.; Iehle, C.; Martin, M.; Raynaud, J.P. Inhibition of the activity of basic 5alpha-reductase (type 1) detected in DU 145 cells and expressed in insect cells (1994), J. Steroid Biochem. Mol. Biol., 48, 347-352.
[Levy 1995] Levy, M.A.; Brandt, M.; Sheedy, K.M.; Holt, D.A.; Heaslip, J.I.; Trill, J.J.; Ryan, P.J.; Morris, R.A.; Garrison, L.M.; Bergsma, D.J. Cloning, expression and functional characterization of type 1 and type 2 steroid 5alpha-reductase from cynomolgus monkey: comparison with human and rat isoenzymes (1995), J. Steroid Biochem. Mol. Biol., 52, 307-319.
[Span 1995] Span, P.N.; Smals, A.G.; Sweep, C.G.; Benraad, T.J. Rat steroid 5alpha-reductase kinetic characteristics: extreme pH-dependancy of the type II isozyme in prostate and epididymis homogenates (1995), J. Steroid Biochem. Mol. Biol., 54, 185-192.
[Beckmann 1993] Beckmann, M.W.; Wieacker, P.; Dereser, M.M.; Flecken, U.; Breckwoldt, M. Influence of steroid hormones on 5alpha-reductase activity in female and male genital skin fibroblats in culture (1993), Acta Endocrinol., 128, 161-167.
[Cooke 1997] Cooke, G.M.; Pothier, F.; Murphy, B.D. The effects of progesterone, 4,16-androstadien-3-one and MK-434 on the kinetics of pig testis microsomal testosterone-4-ene 5alpha-reductase activity (1997), J. Steroid Biochem. Mol. Biol., 60, 353-359.
[Kaefer 1996] Kaefer, M.; Audia, J.E.; Bruchovsky, N.; Goode, R.L.; Hsiao, K.C.; Leibovitch, I.Y.; Krushinski, J.H.; Lee, C; Steidle, C.P.; et al. Charaterization of type I 5alpha-reductase activity in DU145 human prostatic adenocarcinoma cells (1996), J. Steroid Biochem. Mol. Biol., 58, 195-205.
[Baxter 2001] Baxter, F.O.; Trivic, S.; Lee, I.R. Structure-function studies of human 5alpha-reductase type 2 using site directed mutagenesis (2001), J. Steroid Biochem. Mol. Biol., 77, 167-175.
[Matsuda 2002] Matsuda, H.; Yamazaki, M.; Naruo, S.; Asanuma, Y.; Kubo, M. Anti-androgenic and hair growth promoting activities of Lygodii spora (spore of Lygodium japonicum) I. Active constituents inhibiting testosterone 5alpha-reductase (2002), Biol. Pharm. Bull., 25, 622-626.
[Killian 2003] Killian, J.; Pratis, K.; Clifton, R.J.; Stanton, P.G.; Robertson, D.M.; O'Donnell, L. 5alpha-reductase isoenzymes 1 and 2 in the rat testis during postnatal development (2003), Biol. Reprod., 68, 1711-1718.
[Lee 2004] Lee, H.H.; Ho, C.T.; Lin, J.K. Theaflavin-3,3'-digallate and penta-O-galloyl-beta-D-glucose inhibit rat liver microsomal 5alpha-reductase activity and the expression of androgen receptor in LNCaP prostate cancer cells (2004), Carcinogenesis, 25, 1109-1118.
[Cabeza 2004] Cabeza, M.; Flores, E.; Heuze, I.; Sanchez, M.; Bratoeff, E.; Ramirez, E.; Francolugo, V.A. Novel 17 substituted pregnadiene derivatives as 5alpha-reductase inhibitors and their binding affinity for the androgen receptor (2004), Chem. Pharm. Bull., 52, 535-539.
[Assinder 2004] Assinder, S.J.; Johnson, C.; King, K.; Nicholson, H.D. Regulation of 5alpha-reductase isoforms by oxytocin in the rat ventral prostate (2004), Endocrinology, 145, 5767-5773.
[Pratis 2003] Pratis, K.; O'Donnell, L.; Ooi, G.T.; Stanton, P.G.; McLachlan, R.I.; Robertson, D.M. Differential regulation of rat testicular 5alpha-reductase type 1 and 2 isoforms by testosterone and FSH (2003), J. Endocrinol., 176, 393-403.
[Picard 2002a] Picard, F.; Hartmann, R.W. N-Substituted 4-(4-carboxyphenoxy)benzamides.: Synthesis and evaluation as inhibitors of steroid 5alpha-reductase type 1 and 2 (2002), J. Enzyme Inhib. Med. Chem., 17, 187-196.
[Picard 2002b] Picard, F.; Barassin, S.; Mokhtarian, A.; Hartmann, R.W. Synthesis and evaluation of 2'-substituted 4-(4'-carboxy- or 4'-carboxymethylbenzylidene)-N-acylpiperidines: highly potent and in vivo active steroid 5alpha-reductase type 2 inhibitors (2002), J. Med. Chem., 45, 3406-3417.
[Raynaud 2002] Raynaud, J.P.; Cousse, H.; Martin, P.M. Inhibition of type 1 and type 2 5alpha-reductase activity by free fatty acids, active ingredients of Permixon (2002), J. Steroid Biochem. Mol. Biol., 82, 233-239.
[Occhiato 2004] Occhiato, E.G.; Guarna, A.; Danza, G.; Serio, M. Selective non-steroidal inhibitors of 5alpha-reductase type 1 (2004), J. Steroid Biochem. Mol. Biol., 88, 1-16.
[Ranjan 2002] Ranjan, M.; Diffley, P.; Stephen, G.; Price, D.; Walton, T.J.; Newton, R.P. Comparative study of human steroid 5alpha-reductase isoforms in prostate and female breast skin tissues: sensitivity to inhibition by finasteride and epristeride (2002), Life Sci., 71, 115-126.
[Mahendroo 2004] Mahendroo, M.; Wilson, J.D.; Richardson, J.A.; Auchus, R.J. Steroid 5alpha-reductase 1 promotes 5alpha-androstane-3alpha,17beta-diol synthesis in immature mouse testes by two pathways (2004), Mol. Cell. Endocrinol., 222, 113-120.
[Basse 2002] Basse, C.W.; Kerschbamer, C.; Brustmann, M.; Altmann, T.; Kahmann, R. Evidence for a Ustilago maydis steroid 5alpha-reductase by functional expression in Arabidopsis det2-1 mutants (2002), Plant Physiol., 129, 717-732.
[Shirakawa 2004] Shirakawa, T.; Okada, H.; Acharya, B.; Zhang, Z.; Hinata, N.; Wada, Y.; Uji, T.; Kamidono, S.; Gotoh, A. Messenger RNA levels and enzyme activities of 5alpha-reductase types 1 and 2 in human benign prostatic hyperplasia (BPH) tissue (2004), Prostate, 58, 33-40.
[Flores 2003] Flores, E.; Cabeza, M.; Quiroz, A.; Bratoeff, E.; Garcia, G.; Ramirez, E. Effect of a novel steroid (PM-9) on the inhibition of 5alpha-reductase present in Penicillium crustosum broths (2003), Steroids, 68, 271-275.
[Woelfling 2004] Woelfling, J.; Hackler, L.; Mernyak, E.; Schneider, G.; Toth, I.; Szecsi, M.; Julesz, J.; Sohar, P.; Csampai, A. Neighboring group participation. Part 15. Stereoselective synthesis of some steroidal tetrahydrooxazin-2-ones, as novel presumed inhibitors of human 5alpha-reductase (2004), Steroids, 69, 451-460.
[Goodarzi 2006] Goodarzi, M.O.; Shah, N.A.; Antoine, H.J.; Pall, M.; Guo, X.; Azziz, R. Variants in the 5alpha-reductase type 1 and type 2 genes are associated with polycystic ovary syndrome and the severity of hirsutism in affected women (2006), J. Clin. Endocrinol. Metab., 91, 4085-4091.
[Makridakis 2005] Makridakis, N.; Reichardt, J.K. Pharmacogenetic analysis of human steroid 5alpha reductase type II: Comparison of finasteride and dutasteride (2005), J. Mol. Endocrinol., 34, 617-623.
[Guzman 2005] Guzman, D.C.; Mejia, G.B.; Vazquez, I.E.; Garcia, E.H.; del Angel, D.S.; Olguin, H.J. Effect of testosterone and steroids homologues on indolamines and lipid peroxidation in rat brain (2005), J. Steroid Biochem. Mol. Biol., 94, 369-373.
[Rosati 2005] Rosati, F.; Bardazzi, I.; De Blasi, P.; Simi, L.; Scarpi, D.; Guarna, A.; Serio, M.; Racchi, M.L.; Danza, G. 5alpha-Reductase activity in Lycopersicon esculentum: cloning and functional characterization of LeDET2 and evidence of the presence of two isoenzymes (2005), J. Steroid Biochem. Mol. Biol., 96, 287-299.
[Sanchez 2005] Sanchez, P.; Torres, J.M.; Ortega, E. Effects of dihydrotestosterone on brain mRNA levels of steroid 5alpha-reductase isozymes in early postnatal life of rat (2005), Neurochem. Res., 30, 577-581.
[Thomas 2005] Thomas, L.N.; Lazier, C.B.; Gupta, R.; Norman, R.W.; Troyer, D.A.; OBrien, S.P.; Rittmaster, R.S. Differential alterations in 5alpha-reductase type 1 and type 2 levels during development and progression of prostate cancer (2005), Prostate, 63, 231-239.
[Borst 2007] Borst, S.E.; Conover, C.F.; Carter, C.S.; Gregory, C.M.; Marzetti, E.; Leeuwenburgh, C.; Vandenborne, K.; Wronski, T.J. Anabolic effects of testosterone are preserved during inhibition of 5alpha-reductase (2007), Am. J. Physiol. Endocrinol. Metab., 293, E507-E514.
[Rittmaster 2008] Rittmaster, R.S. 5alpha-reductase inhibitors in benign prostatic hyperplasia and prostate cancer risk reduction (2008), Best Pract. Res. Clin. Endocrinol. Metab., 22, 389-402.
[Liu 2008] Liu, S.; Yamauchi, H. Different patterns of 5alpha-reductase expression, cellular distribution, and testosterone metabolism in human follicular dermal papilla cells (2008), Biochem. Biophys. Res. Commun., 368, 858-864.
[Hirata 2007] Hirata, N.; Tokunaga, M.; Naruto, S.; Iinuma, M.; Matsuda, H. Testosterone 5alpha-reductase inhibitory active constituents of Piper nigrum leaf (2007), Biol. Pharm. Bull., 30, 2402-2405.
[McCarthy 2007] McCarthy, A.R.; Hartmann, R.W.; Abell, A.D. Evaluation of 4-substituted bicyclic pyridones as non-steroidal inhibitors of steroid 5alpha-reductase (2007), Bioorg. Med. Chem. Lett., 17, 3603-3607.
[Hosoda 2007] Hosoda, S.; Hashimoto, Y. 3,3-diphenylpentane skeleton as a steroid skeleton substitute: novel inhibitors of human 5alpha-reductase 1 (2007), Bioorg. Med. Chem. Lett., 17, 5414-5418.
[Carneiro 2008] Carneiro, M.M.; Morsch, D.M.; Camargos, A.F.; Reis, F.M.; Spritzer, P.M. Androgen receptor and 5alpha-reductase are expressed in pelvic endometriosis (2008), BJOG, 115, 113-117.
[Appell 2007] Appell, R.A. Male lower urinary tract symptoms: treatment with alpha-blockers, 5-alpha-reductase inhibitors, antimuscarinics, or a combination (2007), Curr. Urol. Rep., 8, 370-372.
[Onen 2007] Onen, I.H.; Ekmekci, A.; Eroglu, M.; Polat, F.; Biri, H. The association of 5alpha-reductase II (SRD5A2) and 17 hydroxylase (CYP17) gene polymorphisms with prostate cancer patients in the Turkish population (2007), DNA Cell Biol., 26, 100-107.
[Cussenot 2007] Cussenot, O.; Azzouzi, A.R.; Nicolaiew, N.; Mangin, P.; Cormier, L.; Fournier, G.; Valeri, A.; Cancel-Tassin, G. Low-activity V89L variant in SRD5A2 is associated with aggressive prostate cancer risk: an explanation for the adverse effects observed in chemoprevention trials using 5-alpha-reductase inhibitors (2007), Eur. Urol., 52, 1082-1087.
[Sanchez 2008a] Sanchez, P.; Torres, J.M.; Vilchez, P.; Del Moral, R.G.; Ortega, E. Effects of sulpiride on mRNA levels of steroid 5alpha-reductase isozymes in prostate of adult rats (2008), IUBMB Life, 60, 68-72.
[Baldinotti 2008] Baldinotti, F.; Majore, S.; Fogli, A.; Marrocco, G.; Ghirri, P.; Vuerich, M.; Tumini, S.; Boscherini, B.; Vetri, M.; Scommegna, S.; Rinaldi, R.; Simi, P.; Grammatico, P. Molecular characterization of 6 unrelated Italian patients with 5alpha-reductase type 2 deficiency (2008), J. Androl., 29, 20-28.
[Amory 2007] Amory, J.K.; Wang, C.; Swerdloff, R.S.; Anawalt, B.D.; Matsumoto, A.M.; Bremner, W.J.; Walker, S.E.; Haberer, L.J.; Clark, R.V. The effect of 5alpha-reductase inhibition with dutasteride and finasteride on semen parameters and serum hormones in healthy men (2007), J. Clin. Endocrinol. Metab., 92, 1659-1665.
[Bratoeff 2007] Bratoeff, E.; Sainz, T.; Cabeza, M.; Heuze, I.; Recillas, S.; Perez, V.; Rodriguez, C.; Segura, T.; Gonzales, J.; Ramirez, E. Steroids with a carbamate function at C-17, a novel class of inhibitors for human and hamster steroid 5alpha-reductase (2007), J. Steroid Biochem. Mol. Biol., 107, 48-56.
[Serfling 2007] Serfling, R.; Shulman, M.; Thompson, G.L.; Xiao, Z.; Benaim, E.; Roehrborn, C.G.; Rittmaster, R. Quantifying the impact of prostate volumes, number of biopsy cores and 5alpha-reductase inhibitor therapy on the probability of prostate cancer detection using mathematical modeling (2007), J. Urol., 177, 2352-2356.
[Tindall 2008] Tindall, D.J.; Rittmaster, R.S. The rationale for inhibiting 5alpha-reductase isoenzymes in the prevention and treatment of prostate cancer (2008), J. Urol., 179, 1235-1242.
[Amory 2008] Amory, J.K.; Anawalt, B.D.; Matsumoto, A.M.; Page, S.T.; Bremner, W.J.; Wang, C.; Swerdloff, R.S.; Clark, R.V. The effect of 5alpha-reductase inhibition with dutasteride and finasteride on bone mineral density, serum lipoproteins, hemoglobin, prostate specific antigen and sexual function in healthy young men (2008), J. Urol., 179, 2333-2338.
[Sanchez 2008b] Sanchez, P.; Torres, J.M.; Gavete, P.; Ortega, E. Effects of swim stress on mRNA and protein levels of steroid 5alpha-reductase isozymes in prefrontal cortex of adult male rats (2008), Neurochem. Int., 52, 426-431.
[Assinder 2008] Assinder, S.J. Oxytocin increases 5alpha -reductase activity of human prostate epithelial cells, but not stromal cells (2008), Prostate, 68, 115-121.
[Thevis 2007] Thevis, M.; Geyer, H.; Mareck, U.; Flenker, U.; Schaenzer, W. Doping-control analysis of the 5alpha-reductase inhibitor finasteride: determination of its influence on urinary steroid profiles and detection of its major urinary metabolite (2007), Ther. Drug Monit., 29, 236-247.
[Oliveira 2008] Oliveira, O.L.; Koff, W.J.; Muraro, F.; Santos, E.B.; Gomes Soares, D.F.; Trindade, V.M. Steroid 5-alpha reductase type 2 activity in biopsies from malignant and normal prostatic tissues (2008), Clin. Chim. Acta, 391, 36-40.
[Signorelli 2008] Signorelli, S.S.; Barresi, V.; Musso, N.; Anzaldi, M.; Croce, E.; Fiore, V.; Condorelli, D.F. Polymorphisms of steroid 5-alpha-reductase type I (SRD5A1) gene are associated to peripheral arterial disease (2008), J. Endocrinol. Invest., 31, 1092-1097.
[Szécsi 2010] Szécsi, M.; Ondré, D.; Tóth, I.; Magony, S.; Wölfling, J.; Schneider, G.; Julesz, J. Determination of rat 5alpha-reductase type 1 isozyme activity and its inhibition by novel steroidal oxazolines (2010), Acta Biol. Hung., 61, 274-281.
[Tanchuck 2009] Tanchuck, M.A.; Long, S.L.; Ford, M.M.; Hashimoto, J.; Crabbe, J.C.; Roselli, C.E.; Wiren, K.M.; Finn, D.A. Selected line difference in the effects of ethanol dependence and withdrawal on allopregnanolone levels and 5alpha-reductase enzyme activity and expression (2009), Alcohol. Clin. Exp. Res., 33, 2077-2087.
[Walter 2010] Walter, K.N.; Kienzle, F.B.; Frankenschmidt, A.; Hiort, O.; Wudy, S.A.; van der Werf-Grohmann, N.; Superti-Furga, A.; Schwab, K.O. Difficulties in diagnosis and treatment of 5 alpha-reductase type 2 deficiency in a newborn with 46,XY DSD (2010), Horm. Res. Paediatr., 74, 67-71.
[Wang 2010] Wang, X.; Liao, J.; Yin, D.; Zhan, F.; Dai, S.; Xie, G.; Sang, X. Establishment of a novel model for studying the effects of extracts of Chinese herb medicine on human type II 5alpha-reductase in vitro. (2010), Yakugaku Zasshi, 130, 1207-1214.
[Gillespie 2013] Gillespie, C.; Almli, L.; Smith, A.; Bradley, B.; Kerley, K.; Crain, D.; Mercer, K.; Weiss, T.; Phifer, J.; Tang, Y.; Cubells, J.; Binder, E.; Conneely, K.; Ressler, K. Sex dependent influence of a functional polymorphism in steroid 5-alpha-reductase type 2 (SRD5A2) on post-traumatic stress symptoms (2013), Am. J. Med. Genet. B Neuropsychiatr. Genet., 162, 283-292.
[Lin 2010] Lin, S.F.; Lin, Y.H.; Lin, M.; Kao, Y.F.; Wang, R.W.; Teng, L.W.; Chuang, S.H.; Chang, J.M.; Yuan, T.T.; Fu, K.C.; Huang, K.P.; Lee, Y.S.; Chiang, C.C.; Yang, S.C.; Lai, C.L.; Liao, C.B.; Chen, P.; Lin, Y.S.; Lai, K.T.; Huang, H.J.; Yang, J.Y.; Liu, C.W.; Wei, W.Y.; Chen, C.K.; Hiipakka, R.A.; Liao, S.; Huang, J.J. Synthesis and structure-activity relationship of 3-O-acylated (-)-epigallocatechins as 5?-reductase inhibitors (2010), Eur. J. Med. Chem., 45, 6068-6076.
[Aggarwal 2012] Aggarwal, S.; Thareja, S.; Bhardwaj, T.R.; Haupenthal, J.; Hartmann, R.W.; Kumar, M. Synthesis and biological evaluation of novel unsaturated carboxysteroids as human 5alpha-reductase inhibitors: a legitimate approach (2012), Eur. J. Med. Chem., 54, 728-739.
[Tesone 2012] Tesone, A.J.; Regueira, E.; Canosa, L.F.; Ceballos, N.R. 5alpha-Reductase, an enzyme regulating glucocorticoid action in the testis of Rhinella arenarum (Amphibia: Anura) (2012), Gen. Comp. Endocrinol., 176, 500-506.
[Sanchez 2012] Sanchez, P.; Torres, J.M.; del Moral, R.G.; de Dios Luna, J.; Ortega, E. Steroid 5alpha-reductase in adult rat brain after neonatal testosterone administration (2012), IUBMB Life, 64, 81-86.
[Bae 2012] Bae, M.; Woo, M.; Kusuma, I.W.; Arung, E.T.; Yang, C.H.; Kim, Y.U. Inhibitory effects of isoflavonoids on rat prostate testosterone 5alpha-reductase (2012), J. Acupunct. Meridian Stud., 5, 319-322.
[Murata 2012a] Murata, K.; Noguchi, K.; Kondo, M.; Onishi, M.; Watanabe, N.; Okamura, K.; Matsuda, H. Inhibitory activities of Puerariae Flos against testosterone 5alpha-reductase and its hair growth promotion activities (2012), J. Nat. Med., 66, 158-165.
[Lee 2012] Lee, S.; Lee, D.; Lee, J.; Lee, W.; Chung, B.; Choi, M. Comparative GC-MS based in vitro assays of 5alpha-reductase activity using rat liver S9 fraction (2012), Mass Spectrom. Lett., 3, 21-24.
[Sanchez 2013] Sanchez, P.; Torres, J.M.; Castro, B.; Del Moral, R.G.; de Dios Luna, J.; Ortega, E. Steroid 5alpha-reductase in adult rat brain after neonatal dihydrotestosterone administration (2013), Neurochem. Res., 38, 557-563.
[Sharif 2013] Sharif, A.; Shoae-Hassani, A.; Sharif, S.; Banafshe, H.R.; Mortazavi-Tabatabaei, S.A.; Verdi, J. 5alpha-reductase 1 regulates spinal cord testosterone after morphine administration (2013), Neurol. Sci., 34, 19-23.
[Murata 2012b] Murata, K.; Takeshita, F.; Samukawa, K.; Tani, T.; Matsuda, H. Effects of ginseng rhizome and ginsenoside Ro on testosterone 5alpha-reductase and hair re-growth in testosterone-treated mice (2012), Phytother. Res., 26, 48-53.
[Li 2011] Li, J.; Ding, Z.; Wang, Z.; Lu, J.F.; Maity, S.N.; Navone, N.M.; Logothetis, C.J.; Mills, G.B.; Kim, J. Androgen regulation of 5alpha-reductase isoenzymes in prostate cancer: implications for prostate cancer prevention (2011), PLoS ONE, 6, e28840.
[Arellano 2011] Arellano, Y.; Bratoeff, E.; Garrido, M.; Soriano, J.; Heuze, Y.; Cabeza, M. New ester derivatives of dehydroepiandrosterone as 5alpha-reductase inhibitors (2011), Steroids, 76, 1241-1246.
[Srivilai 2017a] Srivilai, J.; Rabgay, K.; Khorana, N.; Waranuch, N.; Nuengchamnong, N.; Wisuitiprot, W.; Chuprajob, T.; Changtam, C.; Suksamrarn, A.; Chavasiri, W.; Sornkaew, N.; Ingkaninan, K. Anti-androgenic curcumin analogues as steroid 5-alpha reductase inhibitors (2017), Med. Chem. Res., 26, 1550-1556.
[Srivilai 2017b] Srivilai, J.; Rabgay, K.; Khorana, N.; Waranuch, N.; Nuengchamnong, N.; Wisuitiprot, W.; Chuprajob, T.; Changtam, C.; Suksamrarn, A.; Chavasiri, W.; Sornkaew, N.; Ingkaninan, K. Anti-androgenic curcumin analogues as steroid 5-alpha reductase inhibitors (2017), Med. Chem. Res., 26, 1550-1556 .
[Wu 2017] Wu, Y.; Li, L.; Zhou, S.; Shen, Q.; Lin, H.; Zhu, Q.; Sun, J.; Ge, R.S. Apigenin inhibits rat neurosteroidogenic 5alpha-reductase 1 and 3alpha-hydroxysteroid dehydrogenase (2017), Neurochem. Int., 110, 84-90 .
[Guo 2017] Guo, J.; Li, L.; Zhou, S.; Su, Y.; Li, X.; Sun, J.; Ge, R.S. Butylated hydroxyanisole alters rat 5alpha-reductase and 3alpha-hydroxysteroid dehydrogenase Implications for influences of neurosteroidogenesis (2017), Neurosci. Lett., 653, 132-138 .
[Karnsomwan 2017] Karnsomwan, W.; Netcharoensirisuk, P.; Rungrotmongkol, T.; De-Eknamkul, W.; Chamni, S. Synthesis, biological evaluation and molecular docking of avicequinone C analogues as potential steroid 5alpha-reductase inhibitors (2017), Chem. Pharm. Bull., 65, 253-260 .
[Peng 2020] Peng, H.M.; Valentin-Goyco, J.; Im, S.C.; Han, B.; Liu, J.; Qiao, J.; Auchus, R.J. Expression in Escherichia Coli, purification, and functional reconstitution of human steroid 5alpha-reductases (2020), Endocrinology, 161, bqaa117 .
[Gent 2019] Gent, R.; du Toit, T.; Swart, A.C. 11alpha-Hydroxyprogesterone, a potent 11alpha-hydroxysteroid dehydrogenase inhibitor, is metabolised by steroid-5alpha-reductase and cytochrome P450 17alpha-hydroxylase/17,20-lyase to produce C11alpha-derivatives of 21-deoxycortisol and 11-hydroxyandrostenedione in vitro (2019), J. Steroid Biochem. Mol. Biol., 191, 105369 .
[Xiao 2020] Xiao, Q.; Wang, L.; Supekar, S.; Shen, T.; Liu, H.; Ye, F.; Huang, J.; Fan, H.; Wei, Z.; Zhang, C. Structure of human steroid 5alpha-reductase 2 with the anti-androgen drug finasteride (2020), Nat. Commun., 11, 5430 .
[Han 2021] Han, Y.; Zhuang, Q.; Sun, B.; Lv, W.; Wang, S.; Xiao, Q.; Pang, B.; Zhou, Y.; Wang, F.; Chi, P.; Wang, Q.; Li, Z.; Zhu, L.; Li, F.; Deng, D.; Chiang, Y.; Li, Z.; Ren, R. Crystal structure of steroid reductase SRD5A reveals conserved steroid reduction mechanism (2021), Nat. Commun., 12, 449 .